cyp1a (ZFIN:ZDB-GENE-011219-1)
GO-CAM causal activity model. Organism: Danio rerio.

Annotated activities:
- cyp1a acts causally upstream of or within cellular response to xenobiotic stimulus [direct assay, genetic interaction, mutant phenotype: PMID 16122694, PMID 16330359, PMID 16687390, PMID 18618001]
- cyp1a acts causally upstream of or within response to xenobiotic stimulus [direct assay: PMID 17433458, PMID 17720151, PMID 18973944]